Organism: Homo sapiens
Source: DisGeNet, disease

Members (8):
EWSR1, HES1, HEY1, NOTCH2, PMS2, PON1, PTCH1, SMO

Category: Neuroectodermal Tumor, Primitive